Curated chemical-gene interactions, Comparative Toxicogenomics Database
Organism: Rodentia

Interactions in context:
- the compound binds to and results in increased activity of NR1I2 protein (PMID 16054614)

Compound: Spironolactone (MeSH D013148)
